# THE Aryl Urea-modified Fatty Acid (AUFA) Family (TC 2.B.124)

Transporter Classification Database family. Class 2: Electrochemical Potential-driven Transporters; subclass 2.B: Nonribosomally synthesized porters.

THE Aryl Urea-modified Fatty Acid (AUFA) Family Mitochondrial uncoupling by small molecule protonophores is a promising strategy for developing novel anticancer agents. Aryl urea substituted fatty acids (aryl ureas or AUFAs) are protonophoric anticancer agents (York et al. 2024). To mediate proton transport these molecules self-assemble into membrane-permeable anionic dimers in which intermolecular hydrogen bonds between the carboxylate and aryl-urea anion receptor delocalise the negative charge across the aromatic π-system. York et al. 2024 extended the aromatic π-system by introducing a second phenyl substituent to the aryl urea scaffold and compared the proton transport mechanisms and mitochondrial uncoupling actions of these compounds to their monoaryl analogues. Incorporation of meta-linked phenyl substituents into the aryl urea scaffold enhanced proton transport in vesicles and demonstrated superior capacity to depolarise mitochondria, inhibit ATP production and reduce the viability of MDA-MB-231 breast cancer cells. In contrast, diphenyl ureas linked through a 1,4-distribution across the phenyl ring displayed diminished proton transport activity, despite both diphenyl urea isomers possessing similar binding affinities for carboxylates. Mechanistic studies suggest that inclusion of a second aryl ring changes the proton transport mechanism, presumably due to steric factors that impose higher energy penalties for dimer formation.